Biochemical basis of disease
The biochemical basis of disease. Alastair J. Barr. Essays Biochem. 2018 Dec 3;62(5):619-642. PMC6279435, F4

MAPK affects the activity of transcription factors via phosphorylation. Abbreviations: Grb2, growth factor receptor-bound protein 2; MAPK, mitogen-activated protein kinase; MEK, a mitogen activated protein kinase kinase; Raf, a serine/threonine protein kinase activated by Ras; Ras, a small GTPase protein; Sos, Son of Sevenless (a nucleotide exchange factor).

Automatic matches of the figure's words to Mus musculus gene names (unchecked): Egf, Grb2, ras, Apk
